# GLI2 (GLI family zinc finger 2)

Organism: Homo sapiens
Source: TRRUST v2
Content: regulatory links found by sentence-based text mining and checked by hand

Activated targets (8):
- BCL2 (BCL2 apoptosis regulator): PMID 16880536, 21135115
- FOXF1 (forkhead box F1): PMID 23034409, 19360354
- FST (follistatin): PMID 18319260
- IFITM5 (interferon induced transmembrane protein 5): PMID 23530031
- MUC5AC (mucin 5AC, oligomeric mucus/gel-forming): PMID 20972463
- PDGFRA (platelet derived growth factor receptor alpha): PMID 21135115
- SOCS1 (suppressor of cytokine signaling 1): PMID 24058673
- WNT2B (Wnt family member 2B): PMID 19360354

Repressed targets (4):
- FAS (Fas cell surface death receptor): PMID 21135115
- H2AX (H2A.X variant histone): PMID 21860067
- CDH1 (cadherin 1): PMID 23890107
- TNFRSF10B (TNF receptor superfamily member 10b): PMID 21135115

Targets, direction not stated (6):
- BHLHE41 (basic helix-loop-helix family member e41): PMID 24165159
- FOXA2 (forkhead box A2): PMID 19360354
- FOXC2 (forkhead box C2): PMID 19360354
- FOXE1 (forkhead box E1): PMID 19360354
- FOXL1 (forkhead box L1): PMID 19360354
- JUN (Jun proto-oncogene, AP-1 transcription factor subunit): PMID 19219074
